MNXR201697: reaction in the MetaNetX namespace

Reaction: 2 Na(+) [side 1] + 2-methyl-2-(methylamino)propanoate [side 1] + chloride [side 1] = 2 Na(+) [side 2] + 2-methyl-2-(methylamino)propanoate [side 2] + chloride [side 2]
Mass and charge balanced. Transport between compartments.

The same reaction in each source database:
- Rhea 72235: 2-methyl-2-(methylamino)propanoate(out) + chloride(out) + 2 Na(+)(out) = 2-methyl-2-(methylamino)propanoate(in) + chloride(in) + 2 Na(+)(in)
